18S U11/U12 snRNP
Homo sapiens, CORUM

U12-type spliceosomes excise U12-type introns, which comprise less than 1% of all human introns.

Functions: mRNA splicing, via spliceosome; nucleus; mRNA processing
Purification: cosedimentation through density gradient; mass spectrometry studies of complexes
Reference: PMID 15146077

Subunits (24):
- DHX15 (DEAH-box helicase 15): ATP-dependent RNA helicase DHX15
- PDCD7 (programmed cell death 7): Programmed cell death protein 7
- PRPF8 (pre-mRNA processing factor 8): Pre-mRNA-processing-splicing factor 8
- RNPC3 (RNA binding region (RNP1, RRM) containing 3): RNA-binding region-containing protein 3
- SF3B1 (splicing factor 3b subunit 1): Splicing factor 3B subunit 1
- SF3B2 (splicing factor 3b subunit 2): Splicing factor 3B subunit 2
- SF3B3 (splicing factor 3b subunit 3): Splicing factor 3B subunit 3
- SF3B4 (splicing factor 3b subunit 4): Splicing factor 3B subunit 4
- SF3B5 (splicing factor 3b subunit 5): Splicing factor 3B subunit 5
- SF3B6 (splicing factor 3b subunit 6): Splicing factor 3B subunit 6
- SNRNP25 (small nuclear ribonucleoprotein U11/U12 subunit 25): U11/U12 small nuclear ribonucleoprotein 25 kDa protein
- SNRNP35 (small nuclear ribonucleoprotein U11/U12 subunit 35): U11/U12 small nuclear ribonucleoprotein 35 kDa protein
- SNRNP48 (small nuclear ribonucleoprotein U11/U12 subunit 48): U11/U12 small nuclear ribonucleoprotein 48 kDa protein
- SNRPB (small nuclear ribonucleoprotein polypeptides B and B1): Small nuclear ribonucleoprotein-associated proteins B and B'
- SNRPD1 (small nuclear ribonucleoprotein D1 polypeptide): Small nuclear ribonucleoprotein Sm D1
- SNRPD2 (small nuclear ribonucleoprotein D2 polypeptide): Small nuclear ribonucleoprotein Sm D2
- SNRPD3 (small nuclear ribonucleoprotein D3 polypeptide): Small nuclear ribonucleoprotein Sm D3
- SNRPE (small nuclear ribonucleoprotein polypeptide E): Small nuclear ribonucleoprotein E
- SNRPF (small nuclear ribonucleoprotein polypeptide F): Small nuclear ribonucleoprotein F
- SNRPG (small nuclear ribonucleoprotein polypeptide G): Small nuclear ribonucleoprotein G
- YBX1 (Y-box binding protein 1): Y-box-binding protein 1
- ZCRB1 (zinc finger CCHC-type and RNA binding motif containing 1): Zinc finger CCHC-type and RNA-binding motif-containing protein 1
- ZMAT5 (zinc finger matrin-type 5): Zinc finger matrin-type protein 5
- ZRSR2 (zinc finger CCCH-type, RNA binding motif and serine/arginine rich 2): U2 small nuclear ribonucleoprotein auxiliary factor 35 kDa subunit-related protein 2
